Category: class b1 secretin peptide glucagon receptor family
Organism: Homo sapiens
Source: GPCRdb, functional category of intercellular communication
Parent category: receptor

Members (6):
1. GCGR, GHRHR, GIPR, GLP1R, GLP2R, SCTR